Type: synthetic organic

Targets:
- 5-HT3A [HTR3A] (antagonist; pKd 8.9; human; PMID 11489465, 8818349)
- 5-HT3AB [HTR3A|HTR3B] (antagonist; pKd 8.8; human; PMID 11489465)

Ligand: [3H]granisetron